Kinetic measurements of one enzymatic reaction
Mus musculus: 15-oxoprostaglandin 13-oxidase (EC 1.3.1.48).
  - forward direction; rate law Michaelis-Menten; recombinant; pH 7.4, 37 °C; kcat 0.22 ± 0.006667 s^-1, concentration(NADPH) 0.0005 M, Km(15-Keto-prostaglandin F1alpha) 5.92e-05 ± 7.4e-06 M, kcat/Km(15-Keto-prostaglandin F1alpha) 3715 ± 113.3 M^-1 s^-1, Vmax 3.44e-06 ± 1.05e-07 katal g^-1
Also curated for: Mus musculus EC 1.3.1.48 15-oxoprostaglandin 13-oxidase (PMID 17449869).

Reaction: H+ + NADPH + 15-Keto-prostaglandin F1alpha <-> NADP+ + 13,14-Dihydro-15-keto-prostaglandin F1alpha (SABIO-RK)
MetaNetX Reaction: MNXR129132
Rhea Reaction: 50595 50594 50593 50592